Caption: Shown are the glycolytic pathway and the mitochondrial TCA cycle. Also show is the mitochondrial respiratory chain when operating in oxphos. Electron transport (yellow line) enables proton gradient, which is used to generate ATP by ATP synthase after oxygen has served as the terminal electron acceptor at complex 4.G6P: glose-6-phosphate; FBP: Fructose bisphosphatase; G3P: Glyceraldehyde 3-phosphate; PGLY: 3-phosphoglycerolphopsphate; Trnasort chin complexes (C-C4).
Paper: Contribution of Metabolic Reprogramming to Macrophage Plasticity and Function. Karim C. El Kasmi, et al. Semin Immunol. ;27(4):267-275. PMC4677817, Figure 1
Pathway figure: Contribution of Metabolic Reprogramming to Macrophage Plasticity and Function
